Pathway figure: Shematic representation of the ThdP synthesis pathway in S
Paper: Overexpression of a Water-Forming NADH Oxidase Improves the Metabolism and Stress Tolerance of Saccharomyces cerevisiae in Aerobic Fermentation. Xinchi Shi, et al. Front Microbiol. 2016;7:1427. PMC5020133, F6

Caption: Shematic representation of the ThdP synthesis pathway in S. cerevisiae showing the enzymes involved. ADT: adenosine diphospho-5-(β-ethyl)-4-methylthiazole-2-carboxylic acid; HET: 5-Hydroxyethyl-4-methylthiazole; HET-P: 5-Hydroxyethyl-4-methylthiazole phosphate; HMP: hydroxymethylpyrimidine; HMP-P: hydroxymethylpyrimidine phosphate; TMP: thiamine phosphate; Thi4: eukaryotic thiazole biosynthetic enzyme; Thi5 family: THI11, THI12, THI13, and THI5 genes; Thi6: encoding a bifunctional enzyme with both thiamine-phosphate pyrophosphorylase and HET kinase activities; Thi80: needed for both ThdP de novo synthesis and the conversion of external thiamine to ThdP. Genes upregulated in NOX vs. CON in the mid-exponential phase are indicated in red.
